MNXR183271: reaction in the MetaNetX namespace

Reaction: N-acetyl-D-glucosamine (MNXM1105935) + (Gal)1(GlcNAc)2(LFuc)1(Man)3(Asn)1 (MNXM173997) = (Gal)1(GlcNAc)3(LFuc)1(Man)3(Asn)1 (MNXM173999) + H2O (WATER)
Not balanced or not checked.
Compounds:
- N-acetyl-D-glucosamine (MNXM1105935; chebi:506227), C8H15NO6, charge 0, SMILES CC(=O)N[C@H]1C(O)O[C@H](CO)[C@@H](O)[C@@H]1O
- (Gal)1(GlcNAc)2(LFuc)1(Man)3(Asn)1 (MNXM173997; seedM:cpd21743)
- (Gal)1(GlcNAc)3(LFuc)1(Man)3(Asn)1 (MNXM173999; seedM:cpd21742)
- H2O (WATER; mnx:WATER), H2O, charge 0, SMILES [H]O[H]

The same reaction in each source database:
- ModelSEED rxn39952: H2O + (Gal)1(GlcNAc)3(LFuc)1(Man)3(Asn)1 = N-Acetyl-D-glucosamine + (Gal)1(GlcNAc)2(LFuc)1(Man)3(Asn)1
